Compound: Lupulone
KEGG compound C10706

## Properties
* Formula: C26H38O4
* Exact mass: 414.2770
* Mol weight: 414.58

## Classification
* Phytochemical compounds > Polyketides > Others > Phloroglucinols

## Cross-references
* CAS: 468-28-0
* PubChem: 12889
* ChEBI: 6574
* KNApSAcK: C00002701
* NIKKAJI: J5.920J
